Curated chemical-gene interactions, Comparative Toxicogenomics Database
Organism: Homo sapiens

Interactions in context:
- CES1 protein alternative form results in increased metabolism of the compound (PMID 35786679)
- CYP2C8 protein results in increased metabolism of the compound (PMID 35786679)
- CYP2C9 protein results in increased metabolism of the compound (PMID 35786679)
- CYP2E1 protein results in increased metabolism of the compound (PMID 35786679)
- the compound affects the reaction [[CYP3A4 protein results in increased metabolism of Carbamazepine] which results in increased chemical synthesis of carbamazepine epoxide] (PMID 12606595)
- the compound results in decreased activity of [GABRA1 protein binds to GABRB1 protein] (PMID 17056029)
- the compound results in decreased activity of [GABRA1 protein binds to GABRB3 protein binds to GABRG2 protein alternative form] (PMID 17056029)
- the compound results in increased activity of [GABRA1 protein binds to GABRB2 protein binds to GABRG2 protein alternative form] (PMID 17056029)
- the compound results in increased activity of [GABRA1 protein binds to GABRB3 protein binds to GABRG2 protein alternative form] (PMID 17056029)
- the compound results in increased activity of [GABRA2 protein binds to GABRB2 protein binds to GABRG2 protein alternative form] (PMID 17056029)
- the compound results in increased activity of [GABRA2 protein binds to GABRB3 protein binds to GABRG2 protein alternative form] (PMID 17056029)
- the compound results in decreased activity of [GABRA4 protein binds to GABRB1 protein binds to GABRG2 protein alternative form] (PMID 17056029)
- the compound results in decreased activity of [GABRA4 protein binds to GABRB3 protein binds to GABRG2 protein alternative form] (PMID 17056029)
- the compound results in decreased activity of [GABRA6 protein binds to GABRB1 protein binds to GABRG2 protein alternative form] (PMID 17056029)

Effects on cell and tissue processes:
- [[[[[the compound results in increased xenobiotic metabolic process] which results in increased oxidation of SCH 54388] which results in increased chemical synthesis of 3-carbamoyl-2-phenylpropionaldehyde] which results in increased chemical synthesis of hydratropic aldehyde] which results in increased glutathionylation of hydratropic aldehyde] which results in increased cellular detoxification of aldehyde, in Liver (PMID 35786679)
- the compound results in increased glutathione metabolic process, in Liver (PMID 35786679)
- [the compound results in increased glutathione metabolic process] which results in decreased abundance of Glutathione, in Liver (PMID 35786679)
- [the compound results in increased abundance of hydratropic aldehyde] which results in increased response to toxic substance, in Liver (PMID 35786679)
- the compound affects xenobiotic metabolic process (PMID 25745819)
- the compound results in increased xenobiotic metabolic process, in Liver (PMID 35786679)
- [the compound results in increased xenobiotic metabolic process] which results in increased hydrolysis of the compound, in Liver (PMID 35786679)
- [[the compound results in increased xenobiotic metabolic process] which results in increased hydrolysis of the compound] which results in increased chemical synthesis of SCH 54388, in Liver (PMID 35786679)
- [[[the compound results in increased xenobiotic metabolic process] which results in increased hydrolysis of the compound] which results in increased chemical synthesis of SCH 54388] which results in increased glucuronidation of SCH 54388, in Liver (PMID 35786679)
- [the compound results in increased xenobiotic metabolic process] which results in increased hydroxylation of the compound, in Liver (PMID 35786679)
- [the compound results in increased xenobiotic metabolic process] which results in increased oxidation of SCH 54388, in Liver (PMID 35786679)
- [[the compound results in increased xenobiotic metabolic process] which results in increased oxidation of SCH 54388] which results in increased chemical synthesis of 3-carbamoyl-2-phenylpropionaldehyde, in Liver (PMID 35786679)
- [[[the compound results in increased xenobiotic metabolic process] which results in increased oxidation of SCH 54388] which results in increased chemical synthesis of 3-carbamoyl-2-phenylpropionaldehyde] which results in increased chemical synthesis of 3-carbamoyloxy-2-phenylpropionic acid, in Liver (PMID 35786679)
- [[[the compound results in increased xenobiotic metabolic process] which results in increased oxidation of SCH 54388] which results in increased chemical synthesis of 3-carbamoyl-2-phenylpropionaldehyde] which results in increased chemical synthesis of 4-hydroxy-5-phenyl-1,3-oxazaperhydroin-2-one, in Liver (PMID 35786679)
- [[[the compound results in increased xenobiotic metabolic process] which results in increased oxidation of SCH 54388] which results in increased chemical synthesis of 3-carbamoyl-2-phenylpropionaldehyde] which results in increased chemical synthesis of hydratropic aldehyde, in Liver (PMID 35786679)
- [[[[the compound results in increased xenobiotic metabolic process] which results in increased oxidation of SCH 54388] which results in increased chemical synthesis of 3-carbamoyl-2-phenylpropionaldehyde] which results in increased chemical synthesis of hydratropic aldehyde] which results in increased glutathionylation of hydratropic aldehyde, in Liver (PMID 35786679)

Compound: Felbamate (MeSH D000078328)
